A lipid-related gene of Saccharomyces cerevisiae S288c (LIPID MAPS Proteome Database).

GO function: GTP binding (IEA); GTPase activity (IDA)
GO process: GTP catabolic process (IDA); actin cytoskeleton organization (IMP); endocytosis (IMP); lipid tube assembly (IDA); meiotic nuclear division (IEA); peroxisome fission (IMP); peroxisome organization (IDA); protein retention in Golgi apparatus (IMP); protein targeting to vacuole (IMP); vacuolar transport (IMP)
GO component: actin cortical patch (IDA); fungal-type vacuole membrane (IDA); microtubule (IEA); peroxisome (IDA)
Domains: Dynamin GTPase effector; Dynamin central domain; Dynamin superfamily; Dynamin, GTPase domain; Dynamin, GTPase region, conserved site; GTPase effector domain, GED; P-loop containing nucleoside triphosphate hydrolase

Name of this entry: VPS1, dynamin-like GTPase VPS1 (Saccharomyces cerevisiae S288c).